probable oxidoreductase (PA5234)

Organism: Pseudomonas aeruginosa PAO1
Location: Cytoplasmic
General function: oxidation-reduction process
Specific function: oxidoreductase activity, zinc ion binding